Reaction catalysed:
- [(1->2)-beta-D-glucosyl](n)(in) + ATP + H2O = [(1->2)-beta-D-glucosyl](n)(out) + ADP + phosphate + H(+)
Rhea reactions: [(1->2)-beta-D-glucosyl](n)(in) + ATP + H2O = [(1->2)-beta-D-glucosyl](n)(out) + ADP + phosphate + H(+) (RHEA:18453)

Swiss-Prot proteins (23 in 23 organisms):
- Agrobacterium fabrum (strain C58 / ATCC 33970) (Agrobacterium tumefaciens (strain C58)): ndvA (P0A2V0)
- Agrobacterium tumefaciens: ndvA (P0A2V1)
- Bartonella bacilliformis: ndvA (P70864)
- Bartonella bacilliformis (strain ATCC 35685 / KC583 / Herrer 020/F12,63): ndvA (A1USS5)
- Bartonella henselae (strain ATCC 49882 / DSM 28221 / CCUG 30454 / Houston 1) (Rochalimaea henselae): ndvA (Q6G2Z5)
- Bartonella quintana (strain Toulouse) (Rochalimaea quintana): ndvA (Q6FZF2)
- Bradyrhizobium diazoefficiens (strain JCM 10833 / BCRC 13528 / IAM 13628 / NBRC 14792 / USDA 110): ndvA (Q89UT8)
- Brucella abortus (strain 2308): ndvA (Q2YQ73)
- Brucella abortus biovar 1 (strain 9-941): ndvA (P0C529)
- Brucella melitensis biotype 1 (strain ATCC 23456 / CCUG 17765 / NCTC 10094 / 16M): ndvA (Q8YH20)
- Brucella suis biovar 1 (strain 1330): ndvA (Q8G0T8)
- Gillisella vitis (Agrobacterium vitis): ndvA (Q71ED1)
- Mesorhizobium japonicum (strain LMG 29417 / CECT 9101 / MAFF 303099) (Mesorhizobium loti (strain MAFF 303099)): ndvA (Q983H5)
- Nitrobacter hamburgensis (strain DSM 10229 / NCIMB 13809 / X14): ndvA (Q1QH37)
- Nitrobacter winogradskyi (strain ATCC 25391 / DSM 10237 / CIP 104748 / NCIMB 11846 / Nb-255): ndvA (Q3SP57)
- Rhizobium etli (strain ATCC 51251 / DSM 11541 / JCM 21823 / NBRC 15573 / CFN 42): ndvA (Q2K342)
- Rhizobium johnstonii (strain DSM 114642 / LMG 32736 / 3841) (Rhizobium leguminosarum bv. viciae): ndvA (Q1MAB5)
- Rhizobium meliloti (strain 1021) (Ensifer meliloti) (Sinorhizobium meliloti): ndvA (P18767)
- Rhodopseudomonas palustris (strain ATCC BAA-98 / CGA009): ndvA (Q6N1Y7)
- Rhodopseudomonas palustris (strain BisA53): ndvA (Q07QX6)
- Rhodopseudomonas palustris (strain BisB18): ndvA (Q20Z38)
- Rhodopseudomonas palustris (strain BisB5): ndvA (Q13BH6)
- Rhodopseudomonas palustris (strain HaA2): ndvA (Q2J0F4)

This is EC 7.5.2.3, ABC-type beta-glucan transporter.
Other names: beta-glucan-transporting ATPase
Class: Translocases (EC 7.-.-.-) > Catalysing the translocation carbohydrates and their derivatives (EC 7.5.-.-) > Linked to the hydrolysis of a nucleoside triphosphate (EC 7.5.2.-)
Comments:
- An ATP-binding cassette (ABC) type transporter, characterized by the presence of two similar ATP-binding domains/proteins and two integral membrane domains/proteins.
- An enzyme found in Gram-negative bacteria that exports beta-glucans.
- Formerly EC 3.6.3.42.
